Causal activity model. Organism: Danio rerio.

1. activity of pigq [PMID 36608130]
   is causally upstream of or within regulation of circadian sleep/wake cycle [PMID 36608130]

Gene products: pigq

Model: regulation of sleep enabled by pigq (D.rerio)